ER agonism leading to reduced survival due to renal failure
Adverse outcome pathway 53, AOP-Wiki. Short name: ER agonism : reduced survival

Events in order:
1. Molecular initiating event: Agonism, Estrogen receptor [molecular level]
2. Key event: Increased, Vitellogenin synthesis [cellular level]
3. Key event: Increase, Plasma vitellogenin concentrations [organ level]
4. Key event: Increased, renal vitellogenin deposition [organ level]
5. Key event: Increased, glomerular rupture and renal hemorrhaging [organ level]
6. Key event: Increased, nephropathy [individual level]

Known modulating factors:
Modulating Factor (MF) | Influence or Outcome | KER(s) involved
| |